# RSKb
Organism: Homo sapiens
Source: kinase.com, family

Members (6):
1. RPS6KA1, RPS6KA2, RPS6KA3, RPS6KA4, RPS6KA5, RPS6KA6